glycerol degradation III

2 reactions in ModelSEED biochemistry, ordered through shared intermediates.

1. glycerol hydro-lyase (3-hydroxypropanal-forming) (rxn00768): Glycerol => H2O + 3-Hydroxypropanal. EC 4.2.1.30; dG'0 -7.0 +/- 0.6 kcal/mol (eQuilibrator)
2. propane-1,3-diol:NAD+ 1-oxidoreductase (rxn02235): NAD + 1,3-Propanediol <=> NADH + H+ + 3-Hydroxypropanal. EC 1.1.1.202; dG'0 6.9 +/- 0.3 kcal/mol (eQuilibrator)

Classes: Glycerol Degradation; Alcohol Degradation; Fermentation to Alcohols; ; Generation of Precursor Metabolite and Energy; Degradation/Utilization/Assimilation

Contained in: superpathway of glycerol degradation to 1,3-propanediol